Automatic matches of the figure's words to Homo sapiens gene names (unchecked): HGF, MTOR, FGFR1, CDK2, CDK4, FBXO4, CDK6, AR, MST1, LATS1, FAT1, MYC, STAT3, SPOP

Caption: Upon CDK4/6 inhibition, FGFR1 amplification can drive ERK signaling pathway activation, increasing CDK6, D-type cyclins and cyclin E expression. In addition, the activity of the MAPK signaling pathway or the PI3K/AKT/mTOR pathway is activated or enhanced. The NF-κB pathway can upregulate HGF, which in turn activates the c-Met and TrkA-B pathways. Simultaneously, androgen receptor expression is increased to promote cell cycle progression in palbociclib-resistant breast cancer cells. In CDK4/6 inhibitor-resistant ER+ breast cancer, loss of FAT1 can suppress the Hippo pathway to induce YAP/TAZ nuclear localization, increasing CDK6 expression. Upon inhibition of CDK4/6, MYC overexpression can reprogram tumor metabolism and activate the mTOR pathway. Loss of Foxb4 can increase the accumulation of cyclin D1 in the nucleus, which induces glutamine addiction and promotes tumor progression. In palbociclib-resistant breast cancer cells, the IL-6/STAT3 pathway is activated and promotes SPOP degradation, thereby increasing PD-L1 levels and enhancing the levels of double-stranded RNA, stimulating the production of type III interferon.
Paper: Intrinsic and acquired resistance to CDK4/6 inhibitors and potential overcoming strategies. Xia-qing Xu, et al. Acta Pharmacol Sin. 2021 Feb;42(2):171-178. PMC8027849, F1
Pathway figure: Resistance to CDK4/6 inhibitors
